smad1 (ZFIN:ZDB-GENE-991119-8)
GO-CAM causal activity model. Organism: Danio rerio.

Annotated activities:
- smad1 acts causally upstream of or within dorsal/ventral pattern formation [PMID 24488494]
- smad1 acts causally upstream of or within negative regulation of DNA-templated transcription [PMID 24488494]
- smad1 acts causally upstream of or within myeloid cell development [PMID 24488494]
- smad1 has protein binding; input smad4a [PMID 24488494]